MNXR119075: reaction in the MetaNetX namespace

Reaction: (Z)-N,N'-(but-2-ene-2,3-diyl)diacetamide + H2O = N-(3-oxobutan-2-yl)acetamide + acetamide
Mass and charge balanced.
Compounds:
- (Z)-N,N'-(but-2-ene-2,3-diyl)diacetamide (MNXM147656; metacycM:CPD-15902), C8H14N2O2, charge 0, SMILES CC(=O)N/C(C)=C(/C)NC(C)=O
- H2O (WATER; mnx:WATER), H2O, charge 0, SMILES [H]O[H]
- N-(3-oxobutan-2-yl)acetamide (MNXM148363; metacycM:CPD-15903), C6H11NO2, charge 0, SMILES CC(=O)NC(C)C(C)=O
- acetamide (MNXM4428; chebi:27856), C2H5NO, charge 0, SMILES CC(N)=O
EC numbers: 3.5.1

The same reaction in each source database:
- MetaCyc RXN-15016: (Z)-N,N'-(but-2-ene-2,3-diyl)diacetamide + H2O => N-(3-oxobutan-2-yl)acetamide + acetamide
- ModelSEED rxn42614: H2O + (Z)-N,N'-(but-2-ene-2,3-diyl)diacetamide = Acetamide + N-(3-oxobutan-2-yl)acetamide
